geranyl diphosphate biosynthesis

Source: MetaCyc pathway diagram

Identifier: PWY-5122

Processes:
1. IPP + DMAPP <=> geranyl diphosphate + diphosphate
   catalysed by: Erg20; geranyl diphosphate synthase (GPPS.SSU, GPPS.LSU); IspA (needs or is activated by Mg2+) (inhibited by iodoacetamide); stellata-2,6,19-triene synthase; GPPS (geranyl pyrophosphate synthase, small subunit, geranyl pyrophosphate synthase, large subunit) (inhibited by alendronate, zoledronate, risedronate, pamidronate, herbicide 14A, minodronate); IdsA (needs or is activated by Mn2+, Mg2+); farnesyl diphosphate synthase; geranylgeranyl diphosphate synthase; geranylpyrophosphate synthase [chloroplast]; geranyl diphosphate synthase / myrcene synthase; E-farnesyl diphosphate synthase; ω,E,E-farnesyl diphosphate synthase / dimethylallyltranstransferase; geranyl diphosphate synthase; farnesyl pyrophosphate synthase
